sema6e (ZFIN:ZDB-GENE-040724-119)
Organism: Danio rerio
Type: Gene Ontology causal activity model

Annotated activities:
- sema6cb has chemorepellent activity [direct assay: PMID 21094219]